Curated chemical-gene interactions, Comparative Toxicogenomics Database
Organism: Cricetinae

Interactions in context:
- the compound inhibits the reaction [Progesterone results in increased expression of IHH mRNA] (PMID 16794005)

Compound: Estradiol (MeSH D004958)
